HIV Replication cycle and viral assembly pathway associated with exosomes release
Role of exosomes in viral infections: a narrative review. Roberta Della Marca, et al. Virus Res. 2025 Nov;361(NA). PMC12593684, F4

HIV Replication cycle and viral assembly pathway associated with exosomes release. HIV binding (1) and fusion (2) with the host cell membrane, (3) Post reverse transcription, the HIV-1 genome is integrated into the genomic DNA (proviral DNA) (4), where it is subsequently transcribed into viral RNA (5); (6) The viral mRNA is then translated using the rough endoplasmic reticulum (RER) or cytoplasmic ribosomes to synthesize the viral proteins. (7) The newly produced viral proteins undergo post-translational modifications (PTMs) in the trans-Golgi network (TGN) before being packaged into multivesicular bodies MVBs. (8) The endosomes taken up by the cells during endocytosis can be converted into multivesicular bodies (MVBs) via endosomal sorting complex required for transport (ESCRT)-independent or ESCRT-dependent mechanisms. (9) In the final stage, MVBs are merged with the plasma membrane, releasing exosomes into the extracellular milieu. This fusion is facilitated by Rab GTPases, which drive vesicle budding and docking, and by SNARE proteins, which are involved in Ca2+-membrane-regulated fusion. (10) Exosomes secreted from HIV-infected cells had been found to contain chemokine receptors, CCR5 and CXCR4, that were delivered to recipient cells to facilitate HIV establishment and spreading. Created in BioRender. Zannella, C. (2025) https://BioRender.com/hbcihzk

Possible Homo sapiens genes, matched automatically to the figure's text: CD4, CCR5, SNAR-E, 107966124, PTMS
